Gefapixant (USAN/INN)
KEGG drug D11349

Properties
Formula: C14H19N5O4S
Exact mass: 353.1158
Mol weight: 353.40

Efficacy
Analgesic, Anti-inflammatory, Antitussive, P2X3 receptor antagonist

Targets
P2RX3

Pathways of the targets
Neuroactive ligand-receptor interaction (hsa04080)

Class
Respiratory system agent
DG03292  Purinergic receptor P2X 3 antagonist

Classification
Anatomical Therapeutic Chemical (ATC) classification > R RESPIRATORY SYSTEM > R05 COUGH AND COLD PREPARATIONS > R05D COUGH SUPPRESSANTS, EXCL. COMBINATIONS WITH EXPECTORANTS > R05DB Other cough suppressants > R05DB29 Gefapixant
Drug groups > Respiratory system agent > DG03292  Purinergic receptor P2X 3 antagonist > DG03083  Gefapixant
Target-based classification of drugs > Ion channels > Ligand-gated ion channels > ATP-gated cation channel (P2X) > P2RX3

Comment
Treatment of inflammatory, visceral, neuropathic and cancer pain and respiratory symptoms, including cough
ATC code: R05DB29
Chemical structure group: DG03083
Product (DG03083): D11693<JP>

Cross-references
CAS: 1015787-98-0
PubChem: 384585327
PDB-CCD: AF9[PDBj]
